SEED subsystem: NusA-TFII Cluster

Functional roles, each with the reactions it catalyses.

Transcription termination protein NusA
  (nothing) <=> RNA transcription (rxn13784)

Class: Clustering-based subsystems